Class: enzyme

Ligands:
1. Approved drug: ibrutinib (inhibitor, inhibition; pIC50 8.4; human; PMID 26641137)
2. SU6656 (inhibitor, inhibition; pIC50 7.7; human; PMID 18077363)
3. eCF506 (inhibitor, inhibition, family selective; pIC50 9.3; human; PMID 27115835)
4. nefextinib (inhibitor, inhibition; pIC50 8.2; human)
5. nemtabrutinib (inhibitor, inhibition; pIC50 8.4; human; PMID 30093506)
6. rebastinib (inhibitor, inhibition, non-selective; pIC50 8.6-8.8; human; PMID 23787099)
7. saracatinib (inhibitor, inhibition; pIC50 8.4; human; PMID 17064066)
8. spebrutinib (inhibitor, inhibition; pIC50 6.1; human)
9. xiliertinib (inhibitor, inhibition; pIC50 6.5; human; PMID 28881608)

Target: YES proto-oncogene 1, Src family tyrosine kinase
Family: Src family
Genes: human YES1; mouse Yes1; rat Yes1